EDC2 (SGD:S000000837)
Organism: Saccharomyces cerevisiae S288C
Type: Gene Ontology causal activity model

Annotated activities:
- EDC2 has mRNA binding [PMID 12554867]
- EDC2 acts in deadenylation-dependent decapping of nuclear-transcribed mRNA [PMID 12554867]
- EDC2 acts in positive regulation of translation in response to stress [PMID 19682251]
Other statements:
- EDC2 (located in cytoplasm) [PMID 14562095]
- EDC2 (located in nucleolus) [PMID 19682251]
- EDC2 (located in nucleus) [PMID 14562095]